UGT3A2 (Homo sapiens): relations recorded in Comparative Toxicogenomics Database
This database curates links between chemicals and genes. Its gene-to-gene pairs are inferred by rule, often only because both genes are linked to the same chemical, so the cited papers may not show a direct effect.

UGT3A2 is affected by CGP 52608 [PMID 28238834]; benzo[a]pyrene [PMID 27901495]; ivermectin [PMID 32959892]; potassium chromate [PMID 22714537]; propanal [PMID 26079696]; valproic acid [PMID 29154799].
UGT3A2 is in a complex with RORA.